Organism: Mus musculus
Source: CORUM 5.0

Subunits:
1. Cacna2d2

Complex: Cacna2d2 complex (delta-2 chain, alpha 2-2 chain)